# SCO0712 regulon

Organism: Streptomyces coelicolor A3(2)
Source: Abasy Atlas

Activated targets (1):
- lipA (SCO2194): strong evidence

Targets with no stated sign (2):
- SCO0712, transcriptional activator: weak evidence
- SCO0713, lipase (secreted protein): weak evidence
